Desogestrel
organism not stated, Comparative Toxicogenomics Database, MeSH D017135

Desogestrel results in increased activity of protein:
- ESR1 (PMID 10836199)
